Layer cake layout of the regulatory network from
Pathway Tools version 13.0: integrated software for pathway/genome informatics and systems biology. Peter D. Karp, et al. Brief Bioinform. 2010 Jan;11(1):40-79. PMC2810111, F11

Layer cake layout of the regulatory network from .
